GNAT3: pathway-derived functional interactions
Reactome functional interaction network. Organism: Homo sapiens.

GNAT3 acts on [activation, same complex, shared input] ESR1, SRC, STRN.
GNAT3 acts on [activation] GCG.
GNAT3 inhibits (-) [inhibition] GNAS.
GNAT3 is acted on by [activation, same complex, shared input] RGS1, RGS10, RGS14, RGS16, RGS18, RGS19, RGS20, RGS4, RGS6, RGS7.
GNAT3 is functionally linked, without direction, to [same complex, same reaction, shared input] ADCY1, ADCY2, ADCY3, ADCY4, ADCY5, ADCY6, ADCY7, ADCY8, ADCY9, GNB1, GNG2.
GNAT3 is functionally linked, without direction, to [same complex, shared input] ACKR3, ADORA1, ADORA3, ADRA2A, ADRA2B, ADRA2C, AGT, AGTR2, ANXA1, APLN, APLNR, APP, BDKRB1, BDKRB2, C3, C3AR1, C5, C5AR1, CASR, CCL1, CCL13, CCL16, CCL19, CCL20, CCL21, CCL23, CCL25, CCL27, CCL28, CCL4, CCL5, CCR1, CCR10, CCR2, CCR3, CCR4, CCR5, CCR6, CCR7, CCR8, CCR9, CHRM2, CHRM4, CNR1, CNR2, CORT, CX3CL1, CX3CR1, CXCL1, CXCL10, CXCL11, CXCL12, CXCL13, CXCL16, CXCL2, CXCL3, CXCL5, CXCL6, CXCL8, CXCL9, CXCR1, CXCR2, CXCR3, CXCR4, CXCR5, CXCR6, DRD3, DRD4, FPR1, FPR2, FPR3, GABBR1, GABBR2, GAL, GALR1, GALR2, GALR3, GNAL, GPER1, GPR17, GPR18, GPR183, GPR31, GPR37, GPR37L1, GRM2, GRM3, GRM4, GRM6, GRM7, GRM8, HCAR1, HCAR2, HCAR3, HEBP1, HRH4, HTR1B, HTR1D, HTR1E, HTR1F, HTR5A, INSL5, KNG1, LPAR1, LPAR2, LPAR3, LPAR5, MCHR1, MCHR2, MT-RNR2, MTNR1A, MTNR1B, NMS, NMU, NMUR1, NMUR2, NPB, NPBWR1, NPBWR2, NPW, NPY, NPY1R, NPY2R, NPY4R, NPY5R, OPRD1, OPRK1, OPRL1, OPRM1, OXER1, OXGR1, P2RY12, P2RY13, P2RY14, P2RY4, PDYN, PENK, PF4, PMCH, PNOC, POMC, PPBP, PPY, PSAP, PTGDR2, PTGER3, PYY, RGS11, RGS12, RGS13.
GNAT3 is functionally linked, without direction, to [same complex, shared input] RGS17, RGS21, RGS3, RGS5, RGS8, RGS9, RLN3, RXFP3, RXFP4, S1PR2, S1PR3, S1PR4, S1PR5, SAA1, SST, SSTR1, SSTR2, SSTR3, SSTR4, SSTR5, SUCNR1, TAS1R1, TAS1R2, TAS1R3, TAS2R1, TAS2R10, TAS2R13, TAS2R14, TAS2R16, TAS2R19, TAS2R20, TAS2R3, TAS2R30, TAS2R31, TAS2R38, TAS2R39, TAS2R4, TAS2R40, TAS2R41, TAS2R42, TAS2R43, TAS2R45, TAS2R46, TAS2R5, TAS2R50, TAS2R60, TAS2R7, TAS2R8, TAS2R9.
GNAT3 is functionally linked, without direction, to [same complex] GNB3, GNG13.
GNAT3 is functionally linked, without direction, to [same reaction] FFAR1, FFAR4, GNAZ, GPR119, GRP, LEP.
GNAT3 is inhibited by (-) [inhibition] GPSM1, GPSM3.